Tetrahydrobiopterin in Cardiovascular Health and Disease
Tetrahydrobiopterin in Cardiovascular Health and Disease. Jennifer K. Bendall, et al. Antioxid Redox Signal. 2014 Jun 20;20(18):3040-3077. PMC4038990, F1

5,6,7,8-tetrahydrobiopterin (BH4) biosynthesis proceeds from guanosine triphosphate (GTP) via 7,8-dyhydroneopterin triphosphate and 6-pyruvoyl-5,6,7,8-tetrahydropterin. The first and rate-limiting step in the pathway is GTP cyclohydrolase I (GTPCH). The following steps are catalyzed by the enzymes 6-pyruvoyl tetrahydropterin synthase (PTPS) and sepiapterin reductase (SR). An alternative pathway for BH4 synthesis has been documented by which 6-pyruvoyl-5,6,7,8-tetrahydrobiopterin is converted into sepiapterin by an enzyme termed “sepiapterin synthase”. Exogenous sepiapterin can be reduced in all cells by SR to BH2, and further by dihydrofolate reductase (DHFR) to form BH4, the so-called “salvage pathway.” The principle oxidant species leading to BH4 oxidation to BH2 is peroxynitrite. As a cofactor for the aromatic amino acid hydroxylases (AAAH) in the liver and neurons, but not as a cofactor for NOS, BH4 is converted into tetrahydrobiopterin-4a-carbinolamine, which is recycled to BH4 by the actions of pterin-4a-carbinolamine dehydratase (PCD) and DHPR. To see this illustration in color, the reader is referred to the web version of this article at www.liebertpub.com/ars
